Regulator: MTFP1
Type: protein
Organism: Homo sapiens
Identifier: Q9UDX5
Protein name: Mitochondrial fission process protein 1

Targets:
MTFP1 stabilizes ATP synthase (complex) by binding. PMID 41663153
MTFP1 stabilizes ATP5F1A by binding. PMID 41663153
MTFP1 stabilizes ATP5F1B by binding. PMID 41663153
MTFP1 stabilizes ATP5PO by binding. PMID 41663153
MTFP1 up-regulates the activity of DNM1L by relocalization (indirect). PMID 28918902
MTFP1 increases the expression of SLC1A5 by transcriptional regulation (indirect). PMID 41663153